MNXR117561: Fre

Reaction: NAD(P) + 4a,5-dihydroriboflavin = NAD(P)H + riboflavin
Not balanced or not checked.
Compounds:
- NAD(P) (MNXM137; metacycM:NAD-P-OR-NOP), C21H25N7O14P2*, charge -1, SMILES [*]O[C@@H]1[C@H](O)[C@@H](COP(=O)([O-])OP(=O)([O-])OC[C@H]2O[C@@H]([N+]3=CC=CC(C(N)=O)=C3)[C@H](O)[C@@H]2O)O[C@H]1N1C=NC2=C(N)N=CN=C21
- 4a,5-dihydroriboflavin (MNXM727501; chebi:8798), C17H22N4O6, charge 0, SMILES CC1=C(C)C=C2C(=C1)NC1C(=O)NC(=O)N=C1N2C[C@H](O)[C@H](O)[C@H](O)CO
- NAD(P)H (MNXM162231; metacycM:NADH-P-OR-NOP), C21H26N7O14P2*, charge -2, SMILES [*]O[C@@H]1[C@H](O)[C@@H](COP(=O)([O-])OP(=O)([O-])OC[C@H]2O[C@@H](N3C=CCC(C(N)=O)=C3)[C@H](O)[C@@H]2O)O[C@H]1N1C=NC2=C1N=CN=C2N
- riboflavin (MNXM270; chebi:57986), C17H19N4O6, charge -1, SMILES CC1=C(C)C=C2C(=C1)N=C1C(=O)[N-]C(=O)N=C1N2C[C@H](O)[C@H](O)[C@H](O)CO
EC numbers: 1.5.1.41 (riboflavin reductase [NAD(P)H])

The same reaction in each source database:
- MetaCyc RXN-12445: reduced riboflavin + NAD(P)+ <= riboflavin + NAD(P)H + 2 H+
- ModelSEED rxn22910 (Fre; NAD(P)H-FMN reductase (ambiguous); NAD(P)H-dependent FMN reductase (ambiguous); NAD(P)H2 dehydrogenase (FMN) (ambiguous); NAD(P)H2:FMN oxidoreductase (ambiguous); NAD(P)H:FMN oxidoreductase (ambiguous); NAD(P)H:flavin oxidoreductase (ambiguous); RXN-12445.c; flavin mononucleotide reductase (ambiguous); flavine mononucleotide reductase (ambiguous); riboflavin mononucleotide (reduced nicotinamide adenine dinucleotide (phosphate)) reductase; riboflavin mononucleotide reductase (ambiguous); riboflavin reductase [NAD(P)H]; riboflavin:NAD(P)+ oxidoreductase; riboflavine mononucleotide reductase (ambiguous)): Reduced riboflavin + NAD-P-OR-NOP = 2 H+ + Riboflavin + NADH-P-OR-NOP
